BCL7C: pathway-derived functional interactions
Reactome functional interaction network. Organism: Homo sapiens.

- BCL7C acts on [catalysis] H3-3A, H3C1, H3C15, H4C1.
- BCL7C is acted on by [expression control] E2F6.
- BCL7C is functionally linked, without direction, to [same complex, shared input] ACTL6B, ARID1A, ARID1B, ARID2, BICRA, BICRAL, BRD7, BRD9, C19ORF84, CHD3, CHD4, DNMT3A, DNMT3L, DPF1, DPF2, DPF3, HDAC1, HDAC2, MBD3, MITF, MTA1, MTA2, MTA3, PHF10, PIWIL4, RBBP4, RBBP7, SMARCA2, SMARCB1, SMARCC1, SMARCC2, SMARCD1, SMARCD2, SMARCD3, SMARCE1, SPOCD1, SS18L1.
- BCL7C is functionally linked, without direction, to [same complex] ACTB, ACTL6A, BCL11A, BCL11B, PBRM1, SMARCA4, SS18.
- BCL7C is functionally linked, without direction, to [same reaction] IRF4, USF1.